Data on one enzyme class from the literature (BRENDA)
Reaction: 1-deoxy-11beta-hydroxypentalenate + NAD+ = 1-deoxy-11-oxopentalenate + NADH + H+

Substrates and products:
- 1-deoxy-11beta-hydroxypentalenic acid + NAD+ -> 1-deoxy-11-oxopentalenic acid + NADH + H+; Streptomyces avermitilis [You 2007]

Cofactors:
- NAD+ (150fold preference for NAD+ over NADP+); Streptomyces avermitilis [You 2007]
- NADP+ (150fold preference for NAD+ over NADP+); Streptomyces avermitilis [You 2007]

KM:
- 0.0065 mM for 1-deoxy-11beta-hydroxypentalenic acid (pH 8.0, 22°C); Streptomyces avermitilis [You 2007]
- 0.025 mM for NAD+ (pH 8.0, 22°C); Streptomyces avermitilis [You 2007]

kcat:
- 0.65 s-1 for 1-deoxy-11beta-hydroxypentalenic acid (pH 8.0, 22°C); Streptomyces avermitilis [You 2007]

Subunits:
- x * 30183, MALDI-TOF, recombinant protein including His-tag; Streptomyces avermitilis [You 2007]

Molecular weight:
- 30183 Da (x * 30183, MALDI-TOF, recombinant protein including His-tag); Streptomyces avermitilis [You 2007]

pH optimum:
- 11.3 (activity increases from pH 9.0 to pH 11.3, and is 12fold higher at pH 11.3 than at pH 8.0); Streptomyces avermitilis [You 2007]
- 8 (and second maximum at pH 11.3); Streptomyces avermitilis [You 2007]

Cloning:
- expression in Escherichia coli; Streptomyces avermitilis [You 2007]

Enzyme: EC 1.1.1.340: 1-deoxy-11beta-hydroxypentalenate dehydrogenase.
Class: Oxidoreductases > Acting on the CH-OH group of donors > With NAD+ or NADP+ as acceptor
Synonyms: 1-deoxy-11beta-hydroxypentalenic acid dehydrogenase, penF, ptlF, SAV_2933
MetaCyc pathways: neopentalenoketolactone and pentalenate biosynthesis; pentalenolactone biosynthesis
Protein:
- ptlF (Q82IY9); Streptomyces avermitilis [You 2007]
Names used:
- ptlF; Streptomyces avermitilis [You 2007]
- SAV_2933 (locus name); Streptomyces avermitilis [You 2007]

References:
[You 2007] You, Z.; Omura, S.; Ikeda, H.; Cane, D.E. Pentalenolactone biosynthesis: Molecular cloning and assignment of biochemical function to PtlF, a short-chain dehydrogenase from Streptomyces avermitilis, and identification of a new biosynthetic intermediate (2007), Arch. Biochem. Biophys., 459, 233-240.